Integrator complex

Organism: Homo sapiens

Subunits
Integrator complex subunit 11 (CPSF3L, UniProt Q5TA45), EC 3.1.27.-. Catalytic component of the Integrator complex, a complex involved in the small nuclear RNAs (snRNA) U1 and U2 transcription and in their 3'-box-dependent processing. The Integrator complex is associated with the C-terminal domain (CTD) of RNA polymerase II largest subunit (POLR2A) and is recruited to the U1 and U2 snRNAs genes. Mediates the snRNAs 3' cleavage.
Integrator complex subunit 1 (INTS1, UniProt Q8N201). Component of the Integrator complex, a complex involved in the small nuclear RNAs (snRNA) U1 and U2 transcription and in their 3'-box-dependent processing. The Integrator complex is associated with the C-terminal domain (CTD) of RNA polymerase II largest subunit (POLR2A) and is recruited to the U1 and U2 snRNAs genes.
Integrator complex subunit 10 (INTS10, UniProt Q9NVR2). Component of the Integrator complex, a complex involved in the small nuclear RNAs (snRNA) U1 and U2 transcription and in their 3'-box-dependent processing. The Integrator complex is associated with the C-terminal domain (CTD) of RNA polymerase II largest subunit (POLR2A) and is recruited to the U1 and U2 snRNAs genes.
Integrator complex subunit 12 (INTS12, UniProt Q96CB8). Component of the Integrator complex, a complex involved in the small nuclear RNAs (snRNA) U1 and U2 transcription and in their 3'-box-dependent processing. The Integrator complex is associated with the C-terminal domain (CTD) of RNA polymerase II largest subunit (POLR2A) and is recruited to the U1 and U2 snRNAs genes.
Integrator complex subunit 2 (INTS2, UniProt Q9H0H0). Component of the Integrator complex, a complex involved in the small nuclear RNAs (snRNA) U1 and U2 transcription and in their 3'-box-dependent processing. The Integrator complex is associated with the C-terminal domain (CTD) of RNA polymerase II largest subunit (POLR2A) and is recruited to the U1 and U2 snRNAs genes.
Integrator complex subunit 3 (INTS3, UniProt Q68E01). Component of the Integrator complex. The Integrator complex is involved in the small nuclear RNAs (snRNA) U1 and U2 transcription and in their 3'-box-dependent processing. The Integrator complex is associated with the C-terminal domain (CTD) of RNA polymerase II largest subunit (POLR2A) and is recruited to the U1 and U2 snRNAs genes.
Integrator complex subunit 4 (INTS4, UniProt Q96HW7). Component of the Integrator complex, a complex involved in the small nuclear RNAs (snRNA) U1 and U2 transcription and in their 3'-box-dependent processing. The Integrator complex is associated with the C-terminal domain (CTD) of RNA polymerase II largest subunit (POLR2A) and is recruited to the U1 and U2 snRNAs genes.
Integrator complex subunit 5 (INTS5, UniProt Q6P9B9). Component of the Integrator complex, a complex involved in the small nuclear RNAs (snRNA) U1 and U2 transcription and in their 3'-box-dependent processing. The Integrator complex is associated with the C-terminal domain (CTD) of RNA polymerase II largest subunit (POLR2A) and is recruited to the U1 and U2 snRNAs genes.
Integrator complex subunit 6 (INTS6, UniProt Q9UL03). Component of the Integrator complex, a complex involved in the small nuclear RNAs (snRNA) U1 and U2 transcription and in their 3'-box-dependent processing. The Integrator complex is associated with the C-terminal domain (CTD) of RNA polymerase II largest subunit (POLR2A) and is recruited to the U1 and U2 snRNAs genes. May have a tumor suppressor role; an ectopic expression suppressing tumor cell growth.
Integrator complex subunit 7 (INTS7, UniProt Q9NVH2). Component of the Integrator complex, a complex involved in the small nuclear RNAs (snRNA) U1 and U2 transcription and in their 3'-box-dependent processing. The Integrator complex is associated with the C-terminal domain (CTD) of RNA polymerase II largest subunit (POLR2A) and is recruited to the U1 and U2 snRNAs genes. Plays a role in DNA damage response (DDR) signaling during the S phase.
Integrator complex subunit 8 (INTS8, UniProt Q75QN2). Component of the Integrator complex, a complex involved in the small nuclear RNAs (snRNA) U1 and U2 transcription and in their 3'-box-dependent processing. The Integrator complex is associated with the C-terminal domain (CTD) of RNA polymerase II largest subunit (POLR2A) and is recruited to the U1 and U2 snRNAs genes.
Integrator complex subunit 9 (INTS9, UniProt Q9NV88). Component of the Integrator complex, a complex involved in the small nuclear RNAs (snRNA) U1 and U2 transcription and in their 3'-box-dependent processing. The Integrator complex is associated with the C-terminal domain (CTD) of RNA polymerase II largest subunit (POLR2A) and is recruited to the U1 and U2 snRNAs genes.